Hallmarks of aging-based dual-purpose disease and age-associated targets predicted using PandaOmics AI-powered discovery engine
Hallmarks of aging-based dual-purpose disease and age-associated targets predicted using PandaOmics AI-powered discovery engine. Frank W. Pun, et al. Aging (Albany NY). 2022 Mar 31;14(6):2475-2506. PMC9004567, F5

AI-derived targets crosstalk to aging-associated signaling pathways. Pathway enrichment analysis was performed on our 145 AI-derived targets based on KEGG PATHWAY Database. (A) MAPK signaling pathway (hsa04010), (B) PI3K-AKT signaling pathway (hsa04151) and (C) FOXO signaling pathway (hsa04068) were among the top 10 enriched pathways that were known to be associated with aging. Forty-six AI-derived targets were involved. Target-target interactions were identified in the contexts of pathways and networks retrieved from KEGG PATHWAY Database and literature (). Abbreviation: PAMPs: Pathogen-associated molecular patterns.

Text mining of the figure suggests these Homo sapiens genes: CHUK, PPM1A, CHAD, ITK, MYC, INS, KDM7A, CXCL12, MTOR, SPP1, ITGAV, PTK2, HGF, IGF1, TOP1, DAXX, JAK1
Text mining of the figure suggests these Mus musculus genes: ras, Chuk, Ppm1a, Mapk14, Chad, Itk, Myc, Kdm7a, Cxcl12, Mtor, Spp1, Itgav, Ptk2, Hgf, Igf1, Top1, Daxx, Jak1, Tag
